# ent-Sandaracopimaradien-3beta-ol
KEGG compound C21560
Also called: (3R,4aR,4bR,7S,10aS)-7-Ethenyl-1,1,4a,7-tetramethyl-1,2,3,4,4a,4b,5,6,7,9,10,10a-dodecahydrophenanthren-2-ol

Properties
* Formula: C20H32O
* Exact mass: 288.2453
* Mol weight: 288.47

Reactions
* (+)-Sandaracopimaradiene + [Reduced NADPH---hemoprotein reductase] + Oxygen <=> ent-Sandaracopimaradien-3beta-ol + [Oxidized NADPH---hemoprotein reductase] + H2O (R11656, EC 1.14.14.70, 1.14.13.191)
* ent-Sandaracopimaradien-3beta-ol + [Reduced NADPH---hemoprotein reductase] + Oxygen <=> Oryzalexin E + [Oxidized NADPH---hemoprotein reductase] + H2O (R11657, EC 1.14.14.122, 1.14.13.192)
* ent-Sandaracopimaradien-3beta-ol + [Reduced NADPH---hemoprotein reductase] + Oxygen <=> Oryzalexin D + [Oxidized NADPH---hemoprotein reductase] + H2O (R11658, EC 1.14.14.123, 1.14.13.193)

Pathways
* Diterpenoid biosynthesis (map00904)
* Biosynthesis of secondary metabolites (map01110)

Cross-references
* PubChem: 336445198
